EFHC1 (EF-hand domain (C-terminal) containing 1)
Signalling relations curated in SPIKE. Organism: Homo sapiens.

Interacts with: TEX11 (IP) [PMID 16189514, 16713569]